gibberellin biosynthesis I (non C-3, non C-13 hydroxylation) (part 2 of 2)

Organisms with evidence: Populus trichocarpa, Arabidopsis thaliana, Cucurbita maxima, Oryza sativa, Phaseolus coccineus, Pisum sativum, Spinacia oleracea, Triticum aestivum
Source: PlantCyc 17.0

Steps (part 2 of 2):
4. gibberellin A9 + 2-oxoglutarate + dioxygen => gibberellin A4 + succinate + CO2 (EC 1.14.11; RXN1F-165)
   enzyme: gibberellin 3-oxidase [Cucurbita maxima], encoded by GA3ox3; evidence: PMID 16126862. Note: The Cucurbita maxima GA3ox3 gene was expressed in E.coli and shown to encode for a gibberellin (GA) 3-oxidase (PcGA3OX1). Cell lysates of E.coli expressing GA3ox3 could only catalyze the 3-oxidation of GA9 to GA4.
   enzyme: gibberellin9 3-oxidase [Arabidopsis thaliana], encoded by GA3ox2 (AT1G80340); evidence: PMID 9836749. Note: The Arabidopsis thaliana GA4H gene was isolated through sequence similarity with another Arabidopsis gibberellin 3-oxidase (GA3ox1). The gene was heterologously expressed in E. coli. The recombinant protein was said by the authors to catalyze the conversion of both GA9 and GA20, although the data was not shown.
   enzyme: gibberellin 3-oxidase [Triticum aestivum], encoded by GA3ox2-1; evidence: PMID 16160850. Note: The Triticum aestivum (wheat) G3ox2 gene encodes for a gibberellin (GA) 3-oxidase (TaGA3ox2). Cell lysates of E.coli expressing GA3ox2 could catalyze the 3β-hydroxylation of a broad range of GAs including a) GAs with a C19 skeleton (GA9 and GA20), b) GAs with a C20 skeleton (GA15 and GA44), and c) 2,3-unsaturated GAs (GA5 and 2,3-didehydroGA9). TaGA3ox2 showed no activity in the presence of the C20 GAs GA12, GA53, GA24, GA19 and GA25. Interestingly, although TaGA3ox2 functions mainly as a 3β-hydroxylase, it was shown to also possess 2β-hydroxylase, 2,3-desaturase, 2,3-epoxidase and even 13-hydroxylase activities. Indeed, GA9, GA20, GA5, GA15 and 2,3-dehydroGA9 were converted to a variety of substrates (see enzymatic reactions below for detail). The enzyme was purified and shown to have Km and Vmax values of 1.00 μM and 20.3 nmol.min^-1.ml^-1 (GA9) and 2.02 μM and 16.6 nmol.min^-1.ml^-1 (GA20). Note: Two more isoforms of TaGA2ox2-1 have been described which all share the same catalytic activity. They are encoded by the following genes: G-9061 and G-9062.
   enzyme: gibberellin 3-oxidase [Spinacia oleracea], encoded by GA3ox1; evidence: PMID 12481092. Note: The Spinacia oleracea GA3ox1 gene was expressed in E.coli and shown to encode for a gibberellin (GA) 3-oxidase (SoGA3OX1). Cell lysates of E.coli expressing GA3ox1 could catalyze the 3β-hydroxylation of GA9 and GA20. Those two GAs were shown to be hydroxylated respectively into GA4 and GA1.
   enzyme: gibberellin 3-oxidase [Cucurbita maxima], encoded by GA3ox1; evidence: PMID 9286114. Note: The gibberellin 2β,3β-hydroxylase (GA 2,3-OX) was first partially purified from the endosperm of Curcubita maxima. It was first demonstrated to allow the 3 -hydroxylation of GA15 into GA37, and was characterized as a 2-oxoglutarate-dependent GA 3 -hydroxylase, the activity of which was enhanced by the addition of ascorbate, Fe2+, DTT and catalase. Later, the gene encoding this protein was isolated from the endosperm of the same plant. This gene was expressed in E. coli. The recombinant gibberellin 3β-hydroxylase (GA3OX) present in the bacterial cell lysate was shown to have the 3β-hydroxylase activity previously reported with the native protein, but to also catalyze 2β-hydroxylations of GAs. Accordingly, the enzyme was renamed gibberellin 2 3 -hydroxylase. The bacterial cell lysate containing GA 2 3 -OX was used to assess the conversion efficiency of the protein towards a number of radiolabeled gibberellins (GAs). Of the various GAs tested GA15, GA24, GA25 and GA17 were found to be the best substrates for 3β-hydroxylation (GA12-aldehyde, GA12, GA9 and GA20 were also hydroxylated albeit less efficiently). Moreover, GA25, GA13, GA28 and GA4 (poorly) were 2β-hydroxylated. This demonstrates that Curcubita maxima gibberellin 2 3 -hydroxylase has a very broad susbtrate specificity. The recombinant enzyme, however, prefers substrates containing C20-alcohol, aldehyde or carboxylic acid groups, such as GA15, GA24, GA25, respectively. It catalyzes, at lower efficiency, the hydroxylation at position 2β of those GA precursors containing a C20-carboxylic acid group (GA25, GA13 and GA17). All other substrates, including C19 GAs, were only hydroxylated at the 3β position.
   enzyme: gibberellin 3-oxidase [Arabidopsis thaliana], encoded by GA3ox1 (AT1G15550); evidence: PMID 2236013, 9625708. Note: The GA4 gene was isolated from floral apices of the ga1-2 mutant of Arabidopsis thaliana L. Heynh. This gene was shown to encode a gibberellin 3β-hydroxylase (GA3OX). The recombinant GA 3β-oxidase was expressed in E. coli, the bacterial cell lysates of which was used to assess the conversion efficiency of the protein towards a number of radiolabeled gibberellins (GAs). Of the various GAs tested GA9 was the preferred substrate, which is consistent with the predominance of non-13-hydroxylated GAs in Arabidopsis. GA3OX was also shown to efficiently convert GA20 and to a lesser extent GA15, GA24 and GA44. Interestingly, the closed lactone form of GA15 was hydroxylated almost as efficiently as GA20 (see reaction gibberellin A15 (closed lactone form) + dioxygen + 2-oxoglutarate => gibberellin A37 (closed lactone form) + succinate + CO2), while the open lactone was a poor substrate. In general, C19-GAs are much better substrates for GA3OX than C19-GAs.
   enzyme: gibberellin 3-oxidase [Phaseolus coccineus], encoded by GA3ox1; evidence: PMID 15894806. Note: The Phaseolus coccineus GA3ox1 gene was expressed in E.coli and shown to encode for a gibberellin (GA) 3-oxidase (PcGA3OX1). Cell lysates of E.coli expressing GA3ox1 could catalyze the 3-oxidation of GA20 and GA9 to GA1 and GA4, respectively. GA29 and GA8 were not detected indicating that the recombinant protein does not possess any 2β-hydroxylase activity against GA20 to GA1. Study of the mRNA localization of this gene during embryo development showed it is specifically found in the suspensor during the early cotyledonary stage, and in the inner layer of the integument at the cotyledonary stage.
   enzyme: GA9 3β-hydroxylase [Oryza sativa], encoded by GA3ox1; evidence: PMID 11438692, 18173378. Note: GA3ox1 is a multifunctional protein involved in gibberellin metabolism in rice. It can act as a gibberellin 3β-hydroxylase (for example, by catalyzing the conversion of gibberellin A5 to gibberellin A3)), as a 2,3-desaturase (by catalzying the transformation of gibberellin A20 to gibberellin A5), and as a gibberellin 2β-hydroxylase by catalyzing the conversion of gibberellin A1 to gibberellin A8 in vitro. It is a member of the 2-oxoglutarate-dependent dioxygenase family of proteins. GA3ox1 transcript levels are highest in unopened flowers.
5. gibberellin A24 + 2-oxoglutarate + dioxygen => H+ + gibberellin A25 + CO2 + succinate (EC 1.14.11; RXN1F-99)
   enzyme: gibberellin 20-oxidase [Arabidopsis thaliana], encoded by GA20ox2 (AT5G51810); evidence: PMID 7630935. Note: The isoform GA20OX2 of Arabidopsis thaliana gibberellin 20-oxidase (GA 20-oxidase) was expressed in E. coli. The bacterial cell lysate containing the recombinant GA 20-oxidase converts GA12 mostly into GA9 with only minute amounts of GA15, GA24 and GA25. Additionally, GA20X2 was able to use GA53 as substrate albeit with lesser efficiency. Nonetheless when GA53 was used as substrate, only GA44 was detected as a product of the reaction. This is in contrast to the activity of Pisum sativum gibberellin 20-oxidase, which could convert GA53 into several gibberellins of the early 13-hydroxylation branch of the gibberellin biosynthesis pathway. At the time of this review, this enzyme has not been further characterized.
   enzyme: gibberellin 20-oxidase [Arabidopsis thaliana], encoded by GA20ox1 (AT4G25420); evidence: PMID 7630935, 2236013. Note: The isoform GA20OX1 of Arabidopsis thaliana gibberellin 20-oxidase (GA 20-oxidase) was expressed in E. coli. The bacterial cell lysate containing the recombinant GA 20-oxidase could convert GA12 mostly into GA15 and GA9 although GA24, as well as trace amounts of GA25. Additionally, GA20X1 was able to use GA53 as substrate albeit with lesser efficiency. Nonetheless when GA53 was used as substrate, only GA44 was detected as a product of the reaction. This is in contrast to the activity of Pisum sativum gibberellin 20-oxidase, which could convert GA53 into several gibberellins of the early 13-hydroxylation branch of the gibberellin biosynthesis pathway. At the time of this review, this enzyme has not been further characterized.
   enzyme: gibberellin 20-oxidase [Arabidopsis thaliana], encoded by GA20ox3 (AT5G07200); evidence: PMID 7630935. Note: The isoform GA20OX3 of Arabidopsis thaliana gibberellin 20-oxidase (GA 20-oxidase) was expressed in E. coli. The bacterial cell lysate containing the recombinant GA 20-oxidase efficiently converts GA12 mostly into GA9 (95%) as well as small amounts of GA25 (5%). Unlike the two Arabidopsis GA 20-oxidase GA20OX1 and GA20OX2, no traces of GA15 GA24 were detected. Additionally, of the three Arabidopsis GA20X mentioned here, GA20OX3 was the only one that could convert GA53 relatively efficiently. The conversion of GA53 led to the production of GA44 as well as small amounts of GA19 and GA20. At the time of this review, this enzyme has not been further characterized.
   enzyme: gibberellin 20-oxidase [Cucurbita maxima], encoded by GA20ox; evidence: PMID 8078921, 7765793. Note: The gibberellin 20-oxidase encoded by the Cucurbita maxima GA20OX gene (isolated from a cDNA library of developing cotyledons) was expressed in E. coli. The bacterial cell lysate containing the recombinant GA 20-oxidase efficiently converts GA12 into GA15, GA24, and GA25, as well as GA53 into GA44, GA19 and GA17. The conversion of GA12 and GA53 led to a poor production of GA9 and GA20, respectively. This enzyme was purified to homogeneity and shown to require Fe2+, 2-oxoglutarate, and to have an absolute requirement for ascorbate, known to be involved in the reduction of FeOIII. Pumpkin GA 20-oxidase belongs to a class of plant dioxygenases.
   follows step 2
6. gibberellin A25 + 2-oxoglutarate + dioxygen => gibberellin A13 + succinate + CO2 (EC 1.14.11; RXN-6541)
   enzyme: gibberellin 3-oxidase [Cucurbita maxima], encoded by GA3ox1; evidence: PMID 9286114. Note: The gibberellin 2β,3β-hydroxylase (GA 2,3-OX) was first partially purified from the endosperm of Curcubita maxima. It was first demonstrated to allow the 3 -hydroxylation of GA15 into GA37, and was characterized as a 2-oxoglutarate-dependent GA 3 -hydroxylase, the activity of which was enhanced by the addition of ascorbate, Fe2+, DTT and catalase. Later, the gene encoding this protein was isolated from the endosperm of the same plant. This gene was expressed in E. coli. The recombinant gibberellin 3β-hydroxylase (GA3OX) present in the bacterial cell lysate was shown to have the 3β-hydroxylase activity previously reported with the native protein, but to also catalyze 2β-hydroxylations of GAs. Accordingly, the enzyme was renamed gibberellin 2 3 -hydroxylase. The bacterial cell lysate containing GA 2 3 -OX was used to assess the conversion efficiency of the protein towards a number of radiolabeled gibberellins (GAs). Of the various GAs tested GA15, GA24, GA25 and GA17 were found to be the best substrates for 3β-hydroxylation (GA12-aldehyde, GA12, GA9 and GA20 were also hydroxylated albeit less efficiently). Moreover, GA25, GA13, GA28 and GA4 (poorly) were 2β-hydroxylated. This demonstrates that Curcubita maxima gibberellin 2 3 -hydroxylase has a very broad susbtrate specificity. The recombinant enzyme, however, prefers substrates containing C20-alcohol, aldehyde or carboxylic acid groups, such as GA15, GA24, GA25, respectively. It catalyzes, at lower efficiency, the hydroxylation at position 2β of those GA precursors containing a C20-carboxylic acid group (GA25, GA13 and GA17). All other substrates, including C19 GAs, were only hydroxylated at the 3β position.
7. gibberellin A24 + 2-oxoglutarate + dioxygen => gibberellin A36 + succinate + CO2 (EC 1.14.11; RXN-6523)
   enzyme: gibberellin 3-oxidase [Cucurbita maxima], encoded by GA3ox1; evidence: PMID 9286114. Note: The gibberellin 2β,3β-hydroxylase (GA 2,3-OX) was first partially purified from the endosperm of Curcubita maxima. It was first demonstrated to allow the 3 -hydroxylation of GA15 into GA37, and was characterized as a 2-oxoglutarate-dependent GA 3 -hydroxylase, the activity of which was enhanced by the addition of ascorbate, Fe2+, DTT and catalase. Later, the gene encoding this protein was isolated from the endosperm of the same plant. This gene was expressed in E. coli. The recombinant gibberellin 3β-hydroxylase (GA3OX) present in the bacterial cell lysate was shown to have the 3β-hydroxylase activity previously reported with the native protein, but to also catalyze 2β-hydroxylations of GAs. Accordingly, the enzyme was renamed gibberellin 2 3 -hydroxylase. The bacterial cell lysate containing GA 2 3 -OX was used to assess the conversion efficiency of the protein towards a number of radiolabeled gibberellins (GAs). Of the various GAs tested GA15, GA24, GA25 and GA17 were found to be the best substrates for 3β-hydroxylation (GA12-aldehyde, GA12, GA9 and GA20 were also hydroxylated albeit less efficiently). Moreover, GA25, GA13, GA28 and GA4 (poorly) were 2β-hydroxylated. This demonstrates that Curcubita maxima gibberellin 2 3 -hydroxylase has a very broad susbtrate specificity. The recombinant enzyme, however, prefers substrates containing C20-alcohol, aldehyde or carboxylic acid groups, such as GA15, GA24, GA25, respectively. It catalyzes, at lower efficiency, the hydroxylation at position 2β of those GA precursors containing a C20-carboxylic acid group (GA25, GA13 and GA17). All other substrates, including C19 GAs, were only hydroxylated at the 3β position.
   enzyme: gibberellin 3-oxidase [Arabidopsis thaliana], encoded by GA3ox1 (AT1G15550); evidence: PMID 2236013, 9625708. Note: The GA4 gene was isolated from floral apices of the ga1-2 mutant of Arabidopsis thaliana L. Heynh. This gene was shown to encode a gibberellin 3β-hydroxylase (GA3OX). The recombinant GA 3β-oxidase was expressed in E. coli, the bacterial cell lysates of which was used to assess the conversion efficiency of the protein towards a number of radiolabeled gibberellins (GAs). Of the various GAs tested GA9 was the preferred substrate, which is consistent with the predominance of non-13-hydroxylated GAs in Arabidopsis. GA3OX was also shown to efficiently convert GA20 and to a lesser extent GA15, GA24 and GA44. Interestingly, the closed lactone form of GA15 was hydroxylated almost as efficiently as GA20 (see reaction gibberellin A15 (closed lactone form) + dioxygen + 2-oxoglutarate => gibberellin A37 (closed lactone form) + succinate + CO2), while the open lactone was a poor substrate. In general, C19-GAs are much better substrates for GA3OX than C19-GAs.
   follows step 2

Genes (9): GA20ox2, GA20ox1, GA20ox3, GA20ox1D, GA20ox, GA3ox3, GA3ox2, GA3ox2-1, GA3ox1
